SynGO synapse annotation of Epha7
GO-CAM causal activity model. Organism: Mus musculus.
Rationale: Fig 4, in cortical neurons from EphA7-/- the number of dendritic protrusions is altered at P10 and P22 using Golgi staining. At P10, EphA7-/- neurons have more dendritic protrusions than WT neuron, at P22 EphA7-/- cortical neurons have fewer total protrusions, spines and filopodia than WT neurons. Literal: "Dendritic protrusions, filopodia, and spines were analyzed in WT and EphA7-/- neurons at two developmentally distinct ages: P10, when simple protrusions (filopodia) are prevalent and the development of dendritic spines is starting, and P22, when synaptic contacts have matured and protrusions have dendritic spine or filopodial morphology. At P10, WT cortical neurons extended 0.41 ± 0.011 protrusions/μm (Fig. 4A; black bar in Fig. 4C), and EphA7-/- neurons had significantly more protrusions (0.47 ± 0.016 protrusions/μm) (Fig. 4B; gray bar in Fig. 4C). Nevertheless, this result suggests that EphA7 acts to restrict dendritic protrusions early in postnatal life. Analysis at P22 revealed that WT neurons had 0.609 ± 0.014 protrusions/μm (Fig. 4D), most of which were dendritic spines (0.437 ± 0.033 spines/μm) (black arrowheads in Fig. 4) with a small proportion of filopodia (0.172 ± 0.003 filopodia/μm) (white arrowheads in Fig. 4). In contrast, EphA7-/- neurons had significantly fewer dendritic protrusions (0.237 ± 0.005 protrusions/μm) at P22, with a large proportion classified as dendritic spines (0.191 ± 0.017 spines/μm) and relatively few filopodia (0.046 ± 0.005 filopodia/μm) (Fig. 4E). The few dendritic protrusions seen in mature EphA7-/- neurons support a role for EphA7 in promoting both filopodia and spines in late postnatal life." Fig. S3, in cultured neurons from EphA7-/- KO mice the number of PSD-95 and GluA2 is reduced. Literal: "puncta of both PSD-95, a postsynaptic marker of mature excitatory synapses, and surface GluA2, the AMPA receptor subunit, were reduced in EphA7-/- cells compared with control neurons (Fig. S3). These results indicate that neurons from EphA7-/- mutant animals have fewer mature excitatory synaptic sites at DIV18 than do control neurons. Fig 5C and D, cultured neurons from EphA7-/- KO mice show delayed development of mESPCs in EphA7-/- cultured pyramidal neurons. Literal: "To examine the emergence of electrophysiological characteristics, the mEPSCs of pyramidal neurons in cultures through time were examined. For WT pyramidal neurons, the frequency of mEPSCs increased significantly from DIV14-18 and remained high at DIV21 (Fig. 5C, Left; white bar in Fig. 5D). In contrast, the frequency of mEPSCs was low at DIV14 and DIV18, with WT levels eventually achieved by DIV21 in EphA7-/-cultures (Fig. 5C, Right; gray bar in Fig. 5D, Upper Left). The frequency of mEPSCs was lower in EphA7-/- neurons than in WT neurons at DIV18 (Fig. 5D, Upper Left). However, no difference was observed between genotypes in the frequency of mEPSCs in fastspiking interneurons (Fig. 5D, Upper Right), and the amplitude of mEPSCs did not vary for based on cell type (Fig. 5C, Bottom).". Experimental description: Wild type mice and EphA7 KO mice were used for the in vitro and in vivo experiments. Literal from Supplementary M&M" "CD-1 or C57BL/6 control mice were purchased from Charles River Laboratories. Mice mutant for EphA7 were provided by U. Drescher (King's College, London), were maintained on as C57BL/6, and were bred as homozygotes."

Annotated activities:
1. activity of Epha7 [cell-based assay, knockout, microscopy, patch-clamp recording: PMID 24707048]
   part of: regulation of postsynapse organization (occurs in glutamatergic synapse (part of cerebral cortex)) [PMID 24707048]

Gene products: Epha7